GAPDH (Homo sapiens): relations recorded in PhosphoSitePlus

GAPDH has its phosphorylation controlled by AKT2 [PMID 18183946, 21712546, 21979951, 27251275]; PRKAA1 [PMID 18183946, 21712546, 25814448, 26626483]; PRKCD [PMID 18183946, 18452278, 21712546, 22424773, 23312004, 23653351 and 7 more]; SRC [PMID 15592455, 17488287, 32539222]; VRK2 [PMID 18669648, 19413330, 19764811, 21983960, 22617229, 23186163 and 5 more].